Relations between molecules in a Homo sapiens pathway from HumanCyc.
These relations were computed from reaction records, so a cited paper may support only one of the underlying steps.

- AGA catalyses a step that precedes the step catalysed by GOT1L1 [PMID 10571008]; GOT1 [PMID 7460273, 10571008].
- ASPG catalyses a step that precedes the step catalysed by GOT1L1 [PMID 28542249]; GOT1 [PMID 2241899, 7460273, 24657844, 28542249, 30365304].
- ASRGL1 catalyses a step that precedes the step catalysed by GOT1L1 [PMID 19839645]; GOT1 [PMID 2241899, 7460273, 19839645, 22861376, 22891768, 24768817 and 1 more].
- GOT1 catalyses a step that precedes the step catalysed by GOT1L1 [PMID 3346220, 7113743, 27827456].
- GOT1L1 catalyses a step that precedes the step catalysed by GOT1 [PMID 3346220, 7113743, 27827456].
- oxaloacetate(2-) is consumed under control of GOT1L1; GOT1 [PMID 7460273].
- 2-oxoglutarate(2-) is consumed under control of GOT1L1; GOT1 [PMID 2225456, 2241899, 3346220, 6930651, 7113743, 7460273 and 3 more].
- L-glutamate(1-) is consumed under control of GOT1L1; GOT1 [PMID 2225456, 3346220, 6930651, 7113743, 7460273, 15189131 and 1 more].
- L-aspartate(1-) is consumed under control of GOT1L1; GOT1 [PMID 2225456, 2241899, 6930651, 7460273, 30365304].
- L-asparagine zwitterion is consumed under control of ASPG [PMID 24657844, 28542249]; ASRGL1 [PMID 19839645].
- N(4)-(beta-N-acetyl-D-glucosaminyl)-L-asparagine zwitterion is consumed under control of AGA [PMID 10571008].
- oxaloacetate(2-) is used to produce 2-oxoglutarate(2-) [PMID 2241899, 4052435, 26902786, 31422819]; L-aspartate(1-) [PMID 2241899, 4052435, 14170323, 26902786, 31422819].
- 2-oxoglutarate(2-) is used to produce oxaloacetate(2-) [PMID 2241899, 4052435, 30365304]; L-glutamate(1-) [PMID 429360, 454616, 754189, 1737786, 1931970, 1973834 and 49 more].
- L-glutamate(1-) is used to produce 2-oxoglutarate(2-) [PMID 429360, 454616, 754189, 1737786, 1931970, 1973834 and 43 more]; L-aspartate(1-) [PMID 2225456, 2241899, 4052435, 6930651, 26902786, 31422819].
- L-aspartate(1-) is used to produce oxaloacetate(2-) [PMID 2241899, 4052435, 30365304]; L-glutamate(1-) [PMID 2225456, 2241899, 2564390, 2886907, 4052435, 6930651 and 1 more].
- L-asparagine zwitterion is used to produce ammonium; L-aspartate(1-) [PMID 927171, 2789201, 3440704, 3828285, 5269237, 6088513 and 3 more].
- N(4)-(beta-N-acetyl-D-glucosaminyl)-L-asparagine zwitterion is used to produce L-aspartate(1-), N-acetyl-beta-D-glucosaminylamine.
- AGA controls production of L-aspartate(1-), N-acetyl-beta-D-glucosaminylamine [PMID 10571008].
- ASPG controls production of ammonium [PMID 28542249]; L-aspartate(1-) [PMID 24657844, 28542249].
- ASRGL1 controls production of ammonium [PMID 11984834, 19839645]; L-aspartate(1-) [PMID 11984834, 19839645, 22861376, 22891768, 24768817].
- GOT1 controls production of oxaloacetate(2-) [PMID 2241899, 7460273, 30365304]; 2-oxoglutarate(2-) [PMID 2225456, 3346220, 6930651, 7113743, 7460273, 15189131 and 1 more]; L-glutamate(1-) [PMID 2225456, 2241899, 3346220, 6930651, 7113743, 7460273 and 3 more]; L-aspartate(1-) [PMID 2225456, 6930651, 7460273].
- GOT1L1 controls production of 2-oxoglutarate(2-), L-aspartate(1-), L-glutamate(1-), oxaloacetate(2-).
- oxaloacetate(2-) reacts with L-glutamate(1-) [PMID 2241899, 4052435, 26902786, 31422819].
- 2-oxoglutarate(2-) reacts with L-aspartate(1-) [PMID 2225456, 2241899, 4052435, 6930651, 30365304].

Genes (5): AGA, ASPG, ASRGL1, GOT1, GOT1L1
Small molecules (8): 2-oxoglutarate(2-); L-asparagine zwitterion; L-aspartate(1-); L-glutamate(1-); N(4)-(beta-N-acetyl-D-glucosaminyl)-L-asparagine zwitterion; N-acetyl-beta-D-glucosaminylamine; ammonium; oxaloacetate(2-)

Pathway: L-asparagine degradation